PTH (parathyroid hormone)
Homo sapiens, CollecTRI2

Regulator class: other regulator or complex
Content: signed links from curated resources and from text mining of abstracts (ExTRI2); counts in brackets are statements of an increase or a decrease

Activated targets (1):
- MMP13 (matrix metallopeptidase 13): SIGNOR (2 up, 0 down); PMID 17656568
